Text mining of the figure suggests these Homo sapiens genes: DAPK3, USP13, ULK1, BCL2, DIRAS3, AMBRA1, SUMO1, PIK3C3, NRBF2, ATG14, FOXO3, STAT3, UVRAG, SRC, KLF10

Caption: PIK3C3 related pathway in mammals. P: phosphorylation; A: acetylation; T: nuclear entry and regulation by transcription; U: ubiquitination; S: SUMOylation.
Paper: The Role of Phosphatidylinositol 3-Kinase Catalytic Subunit Type 3 in the Pathogenesis of Human Cancer. Chien-An Chu, et al. Int J Mol Sci. 2021 Oct;22(20):10964. PMC8535862, F2
Pathway figure: Phosphatidylinositol 3-Kinase Catalytic Subunit Type 3 in the Pathogenesis of Human Cancer
